The schematic description showing proposed key steps of plant betalain biosynthetic pathway
Identification of a Catalase-Phenol Oxidase in Betalain Biosynthesis in Red Amaranth (Amaranthus cruentus). Xiao-Lu Teng, et al. Front Plant Sci. 2015;6:1228. PMC4705222, F1

The schematic description showing proposed key steps of plant betalain biosynthetic pathway. S, spontaneous reactions; TYR-TOH, tyrosine hydroxylase or monophenolase activity of tyrosinase; TYR-DO, diphenolase activity of tyrosinase; CYP76AD1, a cytochrome P450 enzyme; DODA, 4,5-DOPA-extradiol dioxygenase. Solid arrows show biochemically and molecularly confirmed enzymatic reactions. Dashed arrows show proposed reactions.

Candidate Homo sapiens genes, from OCR of the figure and alias matching: TYR
